Organism: Homo sapiens
Source: CancerGeneCensus, chr band

Members (4):
- BUB1B, KNL1, KNSTRN, RAD51

Category: 15q15.1